References for The C4-dicarboxylate Uptake C (DcuC) Family (TC 2.A.61)

Chen, J., X. Zhu, Z. Tan, H. Xu, J. Tang, D. Xiao, and X. Zhang. (2014). Activating C4-dicarboxylate transporters DcuB and DcuC for improving succinate production. Appl. Microbiol. Biotechnol. 98: 2197-2205.
Dzioba, J., E. Ostroumov, A. Winogrodzki, and P. Dibrov. (2002). Cloning, functional expression in Escherichia coli and primary characterization of a new Na+/H+ antiporter, NhaD, of Vibrio cholerae. Mol. Cell Biochem 229: 119-124.
Engel, P., R. Krämer, and G. Unden. (1994). Transport of C4-dicarboxylates by anaerobically grown Escherichia coli: energetics and mechanism of exchange, uptake and efflux. Eur. J. Biochem. 222: 605-614.
Habibian, R., J. Dzioba, J. Barrett, M.Y. Galperin, P.C. Loewen, and P. Dibrov. (2005). Functional analysis of conserved polar residues in Vc-NhaD, Na+/H+ antiporter of Vibrio cholerae. J. Biol. Chem. 280: 39637-39643.
Janausch, I.G. and G. Unden. (1999). The dcuD (former yhcL) gene product of escherichia coli as a member of the DcuC family of C4-dicarboxylate carriers: lack of evident expression. Arch. Microbiol. 172: 219-226.
Ostroumov, E., J. Dzioba, P.C. Loewen, and P. Dibrov. (2002). Asp344 and Thr345 are critical for cation exchange mediated by NhaD, Na+/H+ antiporter of Vibrio cholerae. Biochim. Biophys. Acta. 1564: 99-106.
Six, S., S.C. Andrews, G. Unden, and J.R. Guest. (1994). Escherichia coli possesses two homologous anaerobic C4-dicarboxylate membrane transporters (DcuA and DcuB) distinct from the aerobic dicarboxylate transport system (Dct). J. Bacteriol. 176: 6470-6478.
Unden, G. and J. Bongaerts. (1997). Alternative respiratory pathways of Escherichia coli: energetics and transcriptional regulation in response to electron acceptors. Biochim. Biophys. Acta 1320: 217-234.
Wösten, M.M., C.H. van de Lest, L. van Dijk, and J.P. van Putten. (2017). Function and Regulation of the C4-Dicarboxylate Transporters in Campylobacter jejuni. Front Microbiol 8: 174.
Zientz, E., I.G. Janausch, S. Six, and G. Unden. (1999). Functioning of DcuC as the C4-dicarboxylate carrier during glucose fermentation by Escherichia coli. J. Bacteriol. 181: 3716-3720.
Zientz, E., S. Six, and G. Unden. (1996). Identification of a third secondary carrier (DcuC) for anaerobic C4-dicarboxylate transport in Escherichia coli: roles of the three Dcu carriers in uptake and exchange. J. Bacteriol. 178: 7241-7247.